# Canakinumab (USAN/INN)
KEGG drug D09315
Also called: Canakinumab (genetical recombination) (JAN); Ilaris (TN)

[Properties]
  Formula: C6452H9958N1722O2010S42
  Exact mass: 145065.8205
  Mol weight: 145155.24
  Type: Monoclonal antibody

[Efficacy]
  Anti-inflammatory disease, Anti-IL-1 beta antibody

[Diseases]
  Cryopyrin-associated periodic syndromes
  Tumor necrosis factor receptor associated periodic syndrome
  Hyperimmunoglobulin D syndrome /Mevalonate kinase deficiency
  Familial mediterranean fever
  Systemic juvenile idiopathic arthritis

[Targets]
  IL1B

[Pathways of the targets]
  MAPK signaling pathway (hsa04010)
  Cytokine-cytokine receptor interaction (hsa04060)
  NOD-like receptor signaling pathway (hsa04621)

[Interactions]
  Drug interaction

[Class]
  Immunological agent
  DG02019  Interleukin inhibitor

[Classification]
  Anatomical Therapeutic Chemical (ATC) classification > L ANTINEOPLASTIC AND IMMUNOMODULATING AGENTS > L04 IMMUNOSUPPRESSANTS > L04A IMMUNOSUPPRESSANTS > L04AC Interleukin inhibitors > L04AC08 Canakinumab
  USP drug classification > Immunological Agents > Immunological Agents, Other > Interleukin Blockers > Canakinumab
  Therapeutic category of drugs in Japan > 3  Agents affecting metabolism > 39  Other agents affecting metabolism > 399  Miscellaneous > 3999  Others
  Drug groups > Immunological agent > DG02019  Interleukin inhibitor
  Drug classes > Immunological agent > DG02019  Interleukin inhibitor
  Target-based classification of drugs > Cytokines and receptors > Cytokines > Interleukins > IL1B
  New drug approvals in the USA [br08319.html] > New molecular entities and new therapeutic biological products
  New drug approvals in Europe [br08329.html] > European public assessment reports (EPAR) authorised medicine
  New drug approvals in Japan [br08318.html] > Drugs with new active ingredients
  New drug approvals in the USA, Europe and Japan [br08328.html] > Approval dates by FDA, EMA and PMDA

[Comment]
  Therapeutic category: 3999
  ATC code: L04AC08
  Product: D09315<JP/US>

[Cross-references]
  CAS: 914613-48-2
  PubChem: 96025995
  » Japanese version   » Back
